Reaction: O2 + L-Dopa <-> H2O + L-Dopachrome (SABIO-RK)

Agaricus bisporus: monophenol monooxygenase (EC 1.14.18.1), PPO2 (O42713). Source: Kinetic study of the oxidation of quercetin by mushroom tyrosinase (PMID 14664545).
  - L-Dopa + O2 => H2O + L-Dopachrome; rate law Michaelis-Menten; pH 7, 25 °C; concentration(O2) 0.00026 M, concentration(L-Dopa) 0.0001 to 0.005 M, Km(L-Dopa) 0.00036 ± 1e-05 M, Vmax 4.7e-06 ± 9e-08 M s^-1, concentration(unknown compound) 4.36e-08 M
  - L-Dopa + O2 => L-Dopachrome + H2O; inhibited by Quercetin; rate law Competitive inhibition; pH 7, 25 °C; concentration(Quercetin) 4.5e-05 M, concentration(L-Dopa) 0.0001 to 0.005 M, Vmax 4.7e-06 ± 9.833e-08 M s^-1, concentration(unknown compound) 4.36e-08 M, concentration(O2) 0.00026 M, Km(L-Dopa) 0.00073 ± 2e-05 M
Marinomonas mediterranea: catechol oxidase (EC 1.10.3.1), ppoA (Q9KJB8). Source: Alkali and halide-resistant catalysis by the multipotent oxidase from Marinomonas mediterranea (PMID 15831249).
  - O2 + L-Dopa => H2O + L-Dopachrome; rate law Michaelis-Menten; kcat 20.71 s^-1, Km(L-Dopa) 0.0002 M, kcat/Km(L-Dopa) 9.95e+04 M^-1 s^-1